Organism: Bacillus subtilis 168
Source: SubtiWiki

Genes in order:
1. ylbB (BSU_14950): unknown
2. ylbC (BSU_14960): unknown

Sigma factor: sigF

Operon: ylbB to ylbC operon
